Causal activity model. Organism: Homo sapiens.

1. receptor ligand activity, enabled by ICAM2 [direct assay: PMID 2497351, PMID 2577025]
   input: integrin alphaL-beta2 complex [PMID 2497351, PMID 2577025]
   occurs in: plasma membrane [PMID 1676048]
   part of: cell adhesion mediated by integrin (part of leukocyte cell-cell adhesion) [PMID 2497351]
   directly positively regulates (+) step 2 (integrin alphaL-beta2 complex cell adhesion receptor activity)

2. cell adhesion receptor activity, enabled by integrin alphaL-beta2 complex (made of ITGAL, ITGB2) [direct assay: PMID 1676048]
   occurs in: plasma membrane (part of leukocyte) [PMID 1676048]
   part of: cell adhesion mediated by integrin (part of leukocyte cell-cell adhesion) [PMID 1676048]

Gene products: ICAM2, ITGAL, ITGB2

Model: Leukocyte cell-cell adhesion mediated by ICAM2 receptor ligand and integrin ITGAL:ITGB2 complex receptor (HUMAN)